Organism: Homo sapiens
Source: DisGeNet, disease

Members (11):
1. ADH1B, ALOX5AP, F2, F5, HBA2, NOS3, NPY, PLAT, PLAU, PRKCH, VDR

Category: Cerebral Infarction